Metabolic cycles involved in methionine metabolism
Deregulation of methionine metabolism as determinant of progression and prognosis of hepatocellular carcinoma. Rosa M. Pascale, et al. Transl Gastroenterol Hepatol. 2018;3:36. PMC6044036, Figure 1

Metabolic cycles involved in methionine metabolism. Substrates: Ad, adenine; Bet, betaine; Chol, choline; DMG, dimethylglycine; dSAM, decarboxylated S-adenosylmethionine; GN, glycine; GSG, reduced glutathione; HCyst, homocysteine; MTHF, 5-methyltetrahydrofolate; MeTHF, 5-methenyltetrahydrofolate; MTA, 5'-methylthioadenosine; MTR, methylthioribose; Orn, ornithine; PC, phosphatidylcholine; PE, phosphatidylethanolamine; Putr, putrescine; SAH, S-adenosylhomocysteine; SAM S-adenosylmethionine; SN, sarcosine; SPD, spermidine; SPR, spermine; THF, tetrahydrofolate. Enzymes: 1, MATI/III; 2, MATII; 3, phospholipid N-methyltransferase; 4, various phospholipases; 5, choline oxidase; 6, betaine aldehyde dehydrogenase; 7, betaine homocysteine methyltransferase; 8, glycine N-methyltransferase; 9, various methyltransferases; 10, S-adenosylhomocysteine hydroxylase; 11, methyltetrahydrofolate reductase; 12, sarcosine dehydrogenase; 13, 5,10-methenyl-tetrahydrofolate reductase; 14, cystathionine synthetase; 15, S-adenosylmethionine decarboxylase; 16, ornithine decarboxylase; 17, spermine synthetase; 18, spermidine synthetase; 19, 5-methylthioadenosine nucleosidase. The dotted arrow indicates the “salvage pathway” for methionine resynthesis.

Possible Homo sapiens genes, matched automatically to the figure's text: SPR, PC, MTR
